MNXR105280: Zinc exchange

Reaction: Zn(2+) [side 1] = Zn(2+) [side 2]
Mass and charge balanced. Transport between compartments.
Compounds:
- Zn(2+) (MNXM729215; chebi:29105), Zn, charge 2, SMILES [Zn+2]
EC numbers: 2.A.4.2.3

The same reaction in each source database:
- BiGG EX_HC02172_e (Zinc exchange): Zinc [model boundary] = Zinc [extracellular]
- BiGG EX_zn2_e (Zinc exchange): Zinc [model boundary] = Zinc [extracellular]
- BiGG ZN2tpp (Zinc transport in via permease (no H+)): Zinc [cytosol] = Zinc [periplasm]
- BiGG Zn2tex (Zinc (Zn+2) transport via diffusion (extracellular to periplasm)): Zinc [periplasm] = Zinc [extracellular]
- BiGG r2465 (Cation Diffusion Facilitator (CDF)): Zinc [extracellular] = Zinc [cytosol]
- BiGG r2465_1 (Cation Diffusion Facilitator (Cdf)): Zinc [extracellular] = Zinc [cytosol]
- MetaCyc RXN0-12: Zn2+ [outside] => Zn2+ [inside]
- Rhea 29351: Zn(2+)(in) = Zn(2+)(out)
- SABIO-RK 13042: Zn2+ [inside] <=> Zn2+ [outside]
- ModelSEED rxn09390 (zinc (Zn+2) transport via diffusion (extracellular to periplasm); RXN0-12.ce; RXN0-12.cp; Zn2tex; zinc (Zn+2) transport via diffusion; zinc transport in via permease (no H+)): Zn2+ [inside] = Zn2+ [outside]
- ModelSEED rxn09391 (RXN0-12.cp; RXN0-12.ce; zinc (Zn+2) transport via diffusion; zinc transport in via permease (no H+)): Zn2+ [outside] = Zn2+ [inside]
- ModelSEED rxn28559 (RXN0-12.ce; RXN0-12.cp; zinc (Zn+2) transport via diffusion; zinc transport in via permease (no H+)): Zn2+ [outside] = Zn2+ [inside]
- VMH HMR_9199: Zinc [cytosol] => Zinc [Golgi]
- VMH HMR_9200: Zinc [cytosol] => Zinc [endoplasmic reticulum]
- VMH ZN2tex: Zinc [extracellular] => Zinc [periplasm]
- VMH r2465: Zinc [cytosol] => Zinc [extracellular]
